# Ephb1-Sdc2 complex
Organism: Rattus norvegicus
Source: CORUM 5.0

Subunits:
- Ephb1
- Sdc2